Hyaluronan metabolism

Organism: Homo sapiens
Source: Reactome R-HSA-2142845; GO: hyaluronan metabolic process (GO:0030212)

Parent pathway: Glycosaminoglycan metabolism
Sub-pathways:
- Hyaluronan degradation

Hyaluronan (hyaluronic acid, hyaluronate or HA) is an anionic glycosaminoglycan (GAG) distributed widely throughout connective, epithelial, and neural tissues and most abundant in the extracellular matrix and skin. HA is unique among the GAGs in that it is not sulfated and is not found covalently attached to proteins as a proteoglycan. HA polymers are very large (they can reach molecular weights of 10 million Da) and can displace a large volume of water making them excellent lubricators and shock absorbers. Another unique feature of HA is that it is synthesized at the plasma membrane unlike other GAGs which are formed in the Golgi. HA is a polymer of the disaccharide unit D-glucuronic acid and D-N-acetylglucosamine, linked via alternating beta-1,4 and beta-1,3 glycosidic bonds (Toole 2000, 2004, Volpi et al. 2009).
References, PMID: 15229478, 19442142, 10930435

Steps in order:

(1) HAS1,2,3 mediate the polymerization and export of HA
The integral membrane dual-action glycosyltransferase proteins hyaluronan synthases 1-3 (HAS1-3) (Shyjan et al. 1996, Watanabe & Yamaguchi 1996, Spicer et al. 1997 respectively) catalyze the synthesis of hyaluron (hyaluronic acid, hyaluronate, HA) by polymerization of glucuronic acid (GlcA) with N-acetylglucosamine (GlcNAc) using UDP-glucuronic acid (UDP-GlcA) and UDP-N-acetylglucosamine (UDP-GlcNAc). The resulting polymer can be as large as 10 miilion Da. As HA is synthesised it is extruded from the cell by HAS1-3. Structural analyses of a virus HAS and a bacterial HAS of the same type as vertebrate HAS revealed that the enzyme creates a continuous transmembrane channel upon priming with a GlcNAc monosaccharide (Hubbard et al., 2012; Maloney et al. 2022; reviewed in DeAngelis & Zimmer, 2023). HAS2 is stimulated by UTP and UDP-glucose (Jokela et al., 2017; 2014).
UDP-GlcA [cytosol] + UDP-GlcNAc [cytosol] => HA polymer [extracellular region] + 2 H+ [cytosol] + 2 UDP [cytosol]
Catalysed by: HAS1,2,3:Mg2+ [plasma membrane], hyaluronan synthase activity (EC 2.4.1.212)
Activators (+): UDP-Glc [extracellular region] (active unit: HAS2) | UTP [extracellular region] (active unit: HAS2)
Where:
  UDP-GlcA = UDP-alpha-D-glucuronate(3-)
  UDP-GlcNAc = UDP-N-acetyl-alpha-D-glucosamine(2-)
  HAS1,2,3:Mg2+ = complex of Mg2+, HAS1,2,3
  HAS1,2,3 = any of HAS1, HAS3, HAS2
  UDP-Glc = UDP-alpha-D-glucose(2-)
References, PMID: 8798544, 22343360, 8798477, 35355017, 28188289, 37769351, 24847057, 9083017
Follows, from another pathway: UDP-glucose is oxidised to UDP-glucuronate (in Formation of the active cofactor, UDP-glucuronate); GlcNAc1P is dephosphorylated to UDP-N-acetyl-glucosamine (in Synthesis of UDP-N-acetyl-glucosamine)
Leads to: step 3, step 2
Leads on, in another pathway, to: ROS/RNS degrade HA (in Hyaluronan degradation); SPAM1 randomly cleaves HA (in Hyaluronan degradation); CEMIP hydrolyzes HA (in Hyaluronan degradation)

(2) Growing HA is extruded from the cell by ABCC5
As hyaluronan (HA) is synthesised, it is continually extruded from the cell. While there is evidence that silencing of the ABC transporter C5 (ABCC5), also called multidrug resistance-associated protein 5 (MRP5), affects HA export (Schulz et al. 2007), HA is produced by HA synthases (HAS) 1,2,3 in a combined process of synthesis and membrane translocation (reviewed in e.g. Siiskonen et al., 2015).
HA polymer [cytosol] => HA polymer [extracellular region]
Catalysed by: ABCC5 [plasma membrane], transmembrane transporter activity
References, PMID: 17540771, 25699059

(3) Receptor-mediated uptake of HA
HA receptors mediate the uptake of HA into cells. CD44 consists of four functional domains, the extracellular distal domain being the HA-binding region (Culty et al. 1990, Asher & Bignami 1992). The receptor for hyaluronan mediated motility (RHAMM, also called HMMR) can bind HA but not heparin or chondroitin sulfate (Assmann et al. 1998, Wang et al. 1996). Lymphatic vessel endothelial hyaluronic acid receptor 1 (LYVE1) removes HA from the lymphatic system (Banerji et al. 1999). It is present mainly on lymphatic endothelial cells but also in liver sinusoids. Hyaluronan receptor for endocytosis (HARE, stabilin-2, STAB2) binds to and mediates endocytosis of HA (Harris et al. 2007, Harris et al. 2004). HARE can also bind other glycosaminoglycans such as heparin (Harris et al. 2008).
High molecular weight HA is tethered to the cell surface by HA receptors and the GPI-linked hyaluronidase 2 (HYAL2) to form a HA:HAR:HYAL2 complex in the plasma membrane that localizes to caveolae (invaginations of the plasma membrane composed of cholesterol and gangliosides and rich in caveolin and flotillin).
HYAL2 [plasma membrane] + HA polymer [extracellular region] + HARs [plasma membrane] => HA:HAR:HYAL2 [plasma membrane]
Catalysed by: HARs [plasma membrane], cargo receptor activity
Where:
  HARs = any of CD44, HMMR, LYVE1, STAB2(1136-2551)
  HA:HAR:HYAL2 = complex of HYAL2, HA polymer, HARs
References, PMID: 10037799, 1426053, 8890751, 18434317, 9601098, 15208308, 17145755, 1703543
Follows, from another pathway: CEMIP hydrolyzes HA (in Hyaluronan degradation); SPAM1 randomly cleaves HA (in Hyaluronan degradation); ROS/RNS degrade HA (in Hyaluronan degradation)
Leads on, in another pathway, to: HYAL2 hydrolyses HA into 20kDa fragments (in Hyaluronan degradation); HA:HAR:HYAL2 binds to SLC9A1:p-CHP:Ca2+ (in Hyaluronan degradation)

Members (sub-pathways included) (20): ABCC5, CD44, CEMIP, CHP1, GUSB, HAS1, HAS2, HAS3, HEXA, HEXB, HMMR, HYAL1, HYAL2, HYAL3, HYAL4, LYVE1, SLC17A5, SLC9A1, SPAM1, STAB2